Organism: Homo sapiens
Source: HPA subcellular, additional location

Members (8):
CD300C, FOXK2, MPPED2, MYD88, P4HA1, SLC25A35, TOMM34, UPP2

Category: Mitochondria;Vesicles